Ro4491533
Type: synthetic organic

Targets:
1. mGlu2 receptor [GRM2] (allosteric modulator, negative; pKi 6.4-8.2; human; PMID 22091727)
2. mGlu2 receptor [Grm2] (allosteric modulator, negative; pIC50 6.5-8.7; rat; PMID 20971004, 22091727)
3. mGlu2 receptor [Grm2] (allosteric modulator, negative; pKi 8.3; rat; PMID 22091727)
4. mGlu2 receptor [GRM2] (allosteric modulator, negative; pIC50 7.8; human; PMID 20971004)
5. mGlu3 receptor [GRM3] (allosteric modulator, negative; pIC50 6.6; human; PMID 22091727)
6. mGlu3 receptor [Grm3] (allosteric modulator, negative; pIC50 8.0; rat; PMID 20971004)